# hsa-miR-3923

Organism: Homo sapiens
Source: miRTarBase
Content: experimentally tested microRNA to target interactions; genes are those of the organism named

Weak evidence from HITS-CLIP, PMID 23313552 (3):
- AVL9 (AVL9 cell migration associated)
- DNAJB9 (DnaJ heat shock protein family (Hsp40) member B9)
- ZBTB41 (zinc finger and BTB domain containing 41)

Weak evidence from HITS-CLIP, PMID 23824327 (1):
LCOR

Weak evidence from PAR-CLIP, PMID 20371350 (3):
- BTF3L4 (basic transcription factor 3 like 4)
- NPNT (nephronectin)
- BICRA (BRD4 interacting chromatin remodeling complex associated protein)

Weak evidence from PAR-CLIP, PMID 21572407 (6):
- CRNKL1 (crooked neck pre-mRNA splicing factor 1)
- MARCHF9 (membrane associated ring-CH-type finger 9)
- PHLPP2 (PH domain and leucine rich repeat protein phosphatase 2)
- RAB10 (RAB10, member RAS oncogene family)
- TRIM33 (tripartite motif containing 33)
- ZNF460 (zinc finger protein 460)

Weak evidence from PAR-CLIP, PMID 22012620 (3):
PLEK, RBM22, RNF19B

Weak evidence from PAR-CLIP, PMID 22100165 (1):
- MCF2L2 (MCF.2 cell line derived transforming sequence-like 2)

Weak evidence from PAR-CLIP, PMID 23446348 (2):
PURA, ZNF273

Weak evidence from PAR-CLIP, PMID 23592263 (2):
RBFOX2, RBPJ

Weak evidence from PAR-CLIP, PMID 26701625 (2):
EREG, RSPO1

Weak evidence from PAR-CLIP, PMID 27292025 (1):
WDR91
